Pathway figure: Regulatory mechanism of GlnR and PrpR on prpDBC involved in the methylcitrate cycle pathway of MNR
Paper: Improving phytosterol biotransformation at low nitrogen levels by enhancing the methylcitrate cycle with transcriptional regulators PrpR and GlnR of Mycobacterium neoaurum. Yang Zhang, et al. Microb Cell Fact. 2020;19:13. PMC6986058, F5
Candidate Homo sapiens genes, from OCR of the figure and alias matching: MCC

Caption: The regulatory mechanism of GlnR and PrpR on prpDBC involved in the methylcitrate cycle pathway of MNR
